1 reaction in ModelSEED biochemistry, ordered through shared intermediates.

1. rxn17117 | CMP-Neu5Ac hydroxylase | O2 + 2 H+ + CMP-N-acetylneuraminate + 2 FERROCYTOCHROME-B5 <=> H2O + CMP-NeuNGc + 2 FERRICYTOCHROME-B5 | EC 1.14.18.2

The MetaCyc pathway above is CMP-N-glycoloylneuraminate biosynthesis.
Classes: CMP-sugar Biosynthesis; Sugar Nucleotide Biosynthesis; Sugar Biosynthesis; Carbohydrate Biosynthesis
Contained in: superpathway of CMP-sialic acids biosynthesis